A compound

[Properties]
- Formula: C5H12O11P2
- Exact mass: 309.9855
- Mol weight: 310.09

The compound described above: D-Ribose 5-diphosphate
KEGG compound C01095

[Cross-references]
- PubChem: 4330
- ChEBI: 28662
- J-GLOBAL: J2.731.223C
